Organism: Homo sapiens
Category: Drug Action

Compounds and other labels in the diagram:
Sodium; Sulfide

Pathway: Sodium sulfide Drug Metabolism Action Pathway (PW146274)